ASB7: pathway-derived functional interactions
Reactome functional interaction network. Organism: Homo sapiens.

ASB7 is acted on by [catalysis] COPS2, COPS3, COPS4, COPS5, COPS6, COPS7A, COPS7B, COPS8, GPS1.
ASB7 is functionally linked, without direction, to [same complex, shared input] CAND1, CCDC22, COMMD1, DCUN1D1, NEDD8, UBE2F.
ASB7 is functionally linked, without direction, to [same complex] CUL5, ELOB, ELOC, RNF7.